A glycan

[Properties]
Mass: 3724.4
Composition: (Gal)3 (GalNAc)1 (GlcNAc)6 (LFuc)1 (Man)3 (Neu5Ac)4

This glycan is (Gal)3 (GalNAc)1 (GlcNAc)6 (LFuc)1 (Man)3 (Neu5Ac)4.
KEGG glycan G06311

[Cross-references]
CCSD
GlyTouCan: G35438GZ
JCGGDB: JCGG-STR012359
